GTPBP10 (GTP-binding protein 10 (putative))
Signalling relations curated in SPIKE. Organism: Homo sapiens.

- Upstream: MYC activates (+) GTPBP10 by transcription regulation. MYC putative target genes [Zeller 2006, PMID 17093053]
- Interacts with: NECAB2 (Y2H) [PMID 16189514]